Organism: Homo sapiens
Source: CORUM
Cell line: HUVECs; HEK293 cells
Purification: anti bait coimmunoprecipitation
Reference: PMID 17348685

Subunits (2):
- CAV1 (caveolin 1): Caveolin-1
- FLT4 (fms related receptor tyrosine kinase 4): Vascular endothelial growth factor receptor 3

Complex: CAV1-FLT4 complex
VEGFR-3 (FLT4) localizes in the caveolae membrane of endothelial cells and forms a complex with caveolin-1 (CAV1) to modulate endothelial cell activation during angiogenesis. Downregulation of CAV1 increases VEGFR-3 (FLT4) autophosphorylation suggesting that caveolin-1 is involved in the regulation of VEGFR-3 function in endothelial cells. The enrichment of VEGFR-3 (FLT4) into caveolae might be required for more precise on-off signaling and/or to concentrate the signal transduction to specific cellular sites (PMID: 17348685).
Synonyms: CAV1-VEGFR3 complex
Functions: caveola; cell surface receptor protein tyrosine kinase signaling pathway; regulation of angiogenesis; vascular endothelial growth factor receptor signaling pathway
Drugs: Inactivation of VEGFR-3 (FLT4) by monoclonal antibodies suppresses tumor growth by inhibiting the neoangiogenesis.
